Complex: GammaH2AFX-NDHII-Ku70-DNA complex
Species: Homo sapiens
Database: CORUM
Description: NDH II directly bound to gammaH2AX, whereas association of Ku70 with gammaH2AX was mediated by chromosomal DNA.
Functions: nucleus; DNA repair; DNA damage response
Purification: anti bait coimmunoprecipitation
Reference: PMID 15613478

Subunits (3):
- H2AX (H2A.X variant histone): Histone H2AX
- XRCC6 (X-ray repair cross complementing 6): X-ray repair cross-complementing protein 6
- DHX9 (DExH-box helicase 9): ATP-dependent RNA helicase A
